# ERF6 regulon

Organism: Arabidopsis thaliana
Source: AGRIS AtRegNet

Activated targets (1):
- CESA4 (AT5G44030), cellulose synthase A4: direct, Kim et al.

Targets with no stated sign (2):
- VND7 (AT1G71930), vascular related NAC-domain protein 7: direct, Taylor-Teeples et al. 2014, PMID 25533953
- PAL4 (AT3G10340), phenylalanine ammonia-lyase 4: direct, PMID 25533953

Regulator gene: AT4G17490, ethylene responsive element binding factor 6
